# carbonate hydro-lyase (carbon-dioxide-forming)
KEGG reaction R10092

## Equation
HCO3- + H+ <=> CO2 + H2O

## Compounds
* H2O (C00001, H2O)
* CO2 (C00011, CO2)
* H+ (C00080, H)
* HCO3- (C00288, HCO3)

## Substrate-product pairs
* CO2 / HCO3- (RC02807)

## Pathways
* Nitrogen metabolism (map00910)
* Metabolic pathways (map01100)

## Enzymes
* carbonic anhydrase (EC 4.2.1.1)

## Orthologs
* carbonic anhydrase (CA, K01672): human CA5B, CA14, CA13, CA1, CA3, CA5A, CA6, CA7, CA8, CA9, CA12
* carbonic anhydrase (cynT, can, K01673): budding yeast NCE103; Arabidopsis BCA3, BCA6, BCA4, CA1, BCA5, CA2; E. coli can, cynT
* carbonic anhydrase (cah, K01674): Arabidopsis ACA5, ACA7, ACA2, ACA1, ACA4, ACA6, ACA3, ACA8
* carbonic anhydrase (cam, K01743)
* carbonic anhydrase 2 (CA2, K18245): human CA2
* carbonic anhydrase 4 (CA4, K18246): human CA4
* carbonic anhydrase (csoS3, K28955)
* carbonic anhydrase (K28956)
